Caprin2 (MGI:MGI:2448541)
GO-CAM causal activity model. Organism: Mus musculus.

Other statements:
- Caprin2 (located in cytoplasm) [GO_REF:0000008]
- Caprin2 (located in mitochondrion) [GO_REF:0000008]